Ligand: LY215840
Type: synthetic organic

Targets:
1. 5-HT2A receptor [HTR2A] (antagonist; pKi 7.9; human; PMID 8114677)
2. 5-HT2A receptor [Htr2a] (antagonist; pKi 8.5; rat; PMID 8114677)